fabp4b (ZFIN:ZDB-GENE-050522-391)
Organism: Danio rerio
Type: Gene Ontology causal activity model

Annotated activities:
- fabp4b acts causally upstream of or within response to vitamin B3 [direct assay: PMID 18752667]
- fabp4b acts causally upstream of or within response to prostaglandin [direct assay: PMID 18752667]
Other statements:
- fabp4b has no recorded location [no data found: GO_REF:0000015]